TFG (TRK-fused gene)
Signalling relations curated in SPIKE. Organism: Homo sapiens.

Interacts with: PTPN6 [PMID 15557341]; GPRASP1 (IP) [PMID 16169070]; ERG28 (IP) [PMID 16169070]; GBP7 (Y2H) [PMID 16169070]; MAP3K3 (Y2H) [PMID 14743216, 17145710]; PLSCR1 (IP) [PMID 16189514, 16713569]; CFTR (Y2H) [PMID 17145710]; ARL15 (IP) [PMID 16169070]; GBP2 (IP) [PMID 16169070]; NFKB2 (Y2H) [PMID 14743216, 17145710]; CEP126 (Y2H) [PMID 16169070, 17145710]; CRMP1 (IP) [PMID 16169070]; TFG (Y2H) [PMID 16169070]; TFG (Y2H) [PMID 16169070]